Pathway figure: Glucose-TOR-E2Fa signaling regulates the G1 to S transition and promotes cell cycle initiation in meristems
Paper: Master Regulators in Plant Glucose Signaling Networks. Jen Sheen. ;57(2):67-79. PMC4270195, F2

Caption: Glucose-TOR-E2Fa signaling regulates the G1 to S transition and promotes cell cycle initiation in meristems. TOR kinase activated by photosynthesis-derived glucose directly phosphorylates E2Fa transcription factor, which leads to the transcriptional activation of S1-phase genes involved in DNA replication in root meristems. The e2fa mutant shows defects in glucose-activated G1-S phase transition and rapid root growth. The glucose-TOR signaling pathway occurs in most cells in the root meristem and is distinct from the conventional pathway mediated by plant growth hormones or cell-specific transcription factors, which activate the expression of CYCD. Elevated CYCD activates CDK, which phosphorylates the RBR suppressor to release E2Fa. CYCD, cyclinD; CDK, cyclin-activated protein kinase; EdU, 5-ethyle-2’-deoxyuridine; RAM, root apical meristem; RBR: retinoblastoma-related; SAM, shoot apical meristem.
